Curated chemical-gene interactions, Comparative Toxicogenomics Database
Organism: organism not stated

Interactions in context:
- the compound binds to and results in decreased activity of EDNRB protein (PMID 10877991, 11994508, 14973117)

Compound: A 192621 (MeSH C120508)
